SynGO synapse annotation of Rasgrf1
GO-CAM causal activity model. Organism: Rattus norvegicus.
Rationale: Figure 1, 2: NR2B (GRIN2B) and RasGRF1 (aka. GRF1, GNRP, CDC25) interact in vitro and in vivo. "Thus, truncation of the RasGRF1-specific sequence from either the C or N terminus resulted in loss of binding, suggesting that several separated protein segments may be responsible for specific interactions. Therefore, the RasGRF1 domain interacting with NR2B is localized between amino acids 714-913 of RasGRF1. The peptide encoding this region of RasGRF1 was designated as the RasGRF1-BD and used in subsequent experiments." Figure 3: Disruption of NR2B-RasGRF1 interaction abrogates NMDAR-dependent ERK1,2 activation. "Thus, expression of the dominant-negative form of RasGRF1, the complete BDs (but not overlapping peptides encoding only portions of the binding domains), effectively inhibited the NMDAR-dependent activation of ERK. These data support the hypothesis that a direct link between NR2B and RasGRF1 is critical for NMDAR-specific ERK activation." Figure 5: Blocking peptides RasGRF1-BD and NR2B-BD did not change the localization or density of NR2B or PSD95. Thus further supports the model proposed by authors where RasGRF1 directly interacts with NR2B at the postsynaptic membrane in order to activate ERK. authors summarise; "Suppression of NMDA-dependent ERK activation by the dominant-negative form of RasGRF1 suggests that RasGRF1 is a crucial intermediate between the NMDAR and ERK activation. The interaction between NR2B and RasGRF1, and our demonstration that disruption of this interaction attenuated NMDA-dependent ERK activation, strongly suggests that the NR2B subunit directly links the NMDAR to ERK activation. This finding, together with fact that both ERK (Adams and Sweatt, 2002) and RasGRF1 (Giese et al., 2001) are important for hippocampal-dependent memory, suggests that the NMDAR-RasGRF1-ERK signaling chain is integral to hippocampal memory formation.". Experimental description: M&M: "Neurons from 18 day rat embryos were dissociated using trypsin and plated on coverslips coated with poly-L-lysine in minimal essential medium (MEM) with 10% NU serum (BD Biosciences, Le Pont de Claix, France) at densities of 30,000 cells/cm2 as described (Brewer, 1995). On days 7 and 11 of culture incubation, half of the medium was changed to MEM with 2% B27 supplement (Invitrogen)." "For 293T transfection, the following cDNAs were used: mouse RasGRF1 in pcDNA3 (gift of Dr. Zippel)" "Blots were probed with anti-RasGRF1 (Santa Cruz)"
Gene products: Rasgrf1

Annotated activities:
1. activity of Rasgrf1 [cell-based assay, confocal microscopy, direct assay, immunodetection assay, pharmacological assay: PMID 14622581]
   part of: postsynaptic modulation of chemical synaptic transmission (occurs in glutamatergic synapse (part of hippocampal formation)) [PMID 14622581]